L-arabinose Degradation I (PW002103)

Organism: Escherichia coli K-12 MG1655
Source: ECMDB

Proteins
Arabinose-proton symporter (araE, Z4161, P0AE25); L-arabinose isomerase (araA, b0062, P08202); L-ribulose-5-phosphate 4-epimerase sgbE (sgbE, b3583, P37680); Ribulokinase (araB, b0063, P08204)

Metabolites
L-ribulose 5-phosphate; ADP; Adenosine triphosphate; Hydrogen ion; L-Ribulose; Xylulose 5-phosphate

Reactions of these enzymes among the pathway's metabolites
1. L-Ribulose 5-phosphate => Xylulose 5-phosphate (PMID 22102590); enzyme: L-ribulose-5-phosphate 4-epimerase sgbE (sgbE)